Regulon: T-box(Val) regulon
Species: Clostridium hiranonis DSM 13275
Database: RegPrecise 3
Biological process: Amino acid metabolism
Effector: Val-tRNA
Regulator family: RF00230
Regulog: T-box(Val) - Clostridiaceae
Regulator type: RNA regulatory element
Size: 1 genes in 1 operons
Method: comparative genomics reconstruction; positions are relative to the first gene's start codon

Regulated operons:
Operon valS
  Element: TACAGACGTTGAAGA... at -377 (score 123.6)
  valS (CLOHIR_00746): Valyl-tRNA synthetase (EC 6.1.1.9)
